Organism: Homo sapiens
Category: Metabolite Pathway / Metabolic

## Description
Pergolide is a drug that is not metabolized by the human body as determined by current research and biotransformer analysis. Pergolide passes through the liver and is then excreted from the body mainly through the kidney.

## Proteins
Solute carrier organic anion transporter family member 1B1 (SLCO1B1, Q9Y6L6)

## Compounds and other labels in the diagram
Liver; Pergolide

## References
PMID 29126136, PMID 10358072, PMID 10601278, PMID 10644574

Pathway: Pergolide Drug Metabolism (SMP0130914, PW132582)